Quinolin-4-ol (cpd03784) in ModelSEED biochemistry

formula C9H7NO, charge 0, mass 145.0; SMILES O=c1cc[nH]c2ccccc12; InChIKey PMZDQRJGMBOQBF-UHFFFAOYSA-N

Synonyms: 1,4-dihydroquinolin-4-one; 1H-quinolin-4-one; 4(1H)-quinolinone; 4-Chinolinol; 4-Hydroxyquinoline; 4-chinolinol; 4-hydroxyquinoline; 4-quinolinol

KEGG C06343; MetaCyc CPD-25960, QUINOLIN-4-OL; ChEBI 15815

Consumed in:
- NADH + O2 + 2 H+ + Quinolin-4-ol => H2O + NAD + Quinoline-3,4-diol (rxn03494, EC 1.14.13.62)
- H2O + Quinolin-4-ol => 3-(2-aminophenyl)-3-oxopropanal (rxn56891)